# Hypoxia-inducible transcription factor complex
Organism: Drosophila melanogaster
Complex Portal accession: CPX-2691

A basic helix-loop-helix-PER-ARNT-SIM (bHLH-PAS) family transcription factor complex composed of a constitutively expressed HIF-beta subunit and an oxygen-regulated HIF-alpha subunit which mediates hypoxia-dependent transcription. Binds to core DNA sequence 5'-[AG]CGTG-3' within the hypoxia response element of target gene promoters. HIF-dependent transcription is activated by insulin and mediated by the PI3K-AKT and TOR pathways.

Gene Ontology: RNA polymerase II transcription regulator complex (GO:0090575); cellular response to hypoxia (GO:0071456); regulation of transcription by RNA polymerase II (GO:0006357); cellular response to insulin stimulus (GO:0032869); DNA-binding transcription factor activity, RNA polymerase II-specific (GO:0000981)

Components:
tgo (Aryl hydrocarbon receptor nuclear translocator homolog, UniProt O15945)
sima (Protein similar, UniProt Q24167)

Evidence: biological system reconstruction evidence based on inference from background scientific knowledge used in manual assertion (ECO:0005547)
References: PMID 16278294